Organism: Shigella flexneri

Sub-pathway: NH(3) and pyruvate from D-alanine
Step 1 of 1: D-amino acid dehydrogenase, gene dadA (SF1178), UniProt Q7UCT6, EC 1.4.99.-
  a D-alpha-amino acid + A + H2O = a 2-oxocarboxylate + AH2 + NH4(+) [RHEA:18125]
  Cofactors: FAD

Pathway: D-alanine degradation (amino-acid degradation) in Shigella flexneri.
